# HGF-Met complex

Organism: Homo sapiens

## Subunits
Hepatocyte growth factor (HGF, UniProt P14210). Potent mitogen for mature parenchymal hepatocyte cells, seems to be a hepatotrophic factor, and acts as a growth factor for a broad spectrum of tissues and cell types. Activating ligand for the receptor tyrosine kinase MET by binding to it and promoting its dimerization.
Met proto-oncogene (Hepatocyte growth factor receptor) (MET, UniProt P08581), EC 2.7.10.1